MNXR161943: Phospholipid: diacylglycerol acyltransferase (16:0/20:5(5Z,8Z,11Z,14Z,17Z)/18:3(6Z,9Z,12Z))

Reaction: 1,2-Diacyl-sn-glycerol(16:0/20:5(5Z,8Z,11Z,14Z,17Z)) (MNXM1091517) + Phosphatidylethanolamine(18:2(9Z,12Z)/18:3(6Z,9Z,12Z)) (MNXM1093894) = 1-18:2(9Z,12Z)-2-lysophosphatidylethanolamine (MNXM1091656) + Triacylglycerol (16:0/20:5(5Z,8Z,11Z,14Z,17Z)/18:3(6Z,9Z,12Z)) (MNXM1094182)
Not balanced or not checked.

The same reaction in each source database:
- BiGG PLDAGAT_PALM_EPA_GLNA_PE_13_c (Phospholipid: diacylglycerol acyltransferase (16:0/20:5(5Z,8Z,11Z,14Z,17Z)/18:3(6Z,9Z,12Z))): 1-18:2(9Z,12Z)-2-lysophosphatidylethanolamine + Triacylglycerol (16:0/20:5(5Z,8Z,11Z,14Z,17Z)/18:3(6Z,9Z,12Z)) = 1,2-Diacyl-sn-glycerol(16:0/20:5(5Z,8Z,11Z,14Z,17Z)) + Phosphatidylethanolamine(18:2(9Z,12Z)/18:3(6Z,9Z,12Z))
